Tcrd-V6 (MGI:MGI:98621)
GO-CAM causal activity model. Organism: Mus musculus.

Annotated activities:
- Tcrd-V6 has MHC protein binding [author statement supported by traceable reference: PMID 11034374]
- Tcrd-V6 has peptide antigen binding [author statement supported by traceable reference: PMID 11034374]